Thermodynamics of the reactions of adenosinetriphosphatase (EC 3.6.1.3), NIST TECRDB

ATP(aq) + H2O(l) = ADP(aq) + orthophosphate(aq)
  04LI/LI Method: calorimetry.
  - T 310.15 K, pH 7.4, rating A